EC 3.1.3.5: 5'-nucleotidase (BRENDA) (part 4 of 8)
Reaction: A 5'-ribonucleotide + H2O = a ribonucleoside + phosphate

Hanisch, F.; Hellsten, Y.; Zierz, S. Ecto- and cytosolic 5'-nucleotidases in normal and AMP deaminase-deficient human skeletal muscle (2006), Biol. Chem., 387, 53-58.
Organisms: Homo sapiens
Protein: ecto- and cytosolic 5'-nucleotidase isoform
Source tissue: skeletal muscle (normal and AMP deaminase-deficient skeletal muscle, no significant differences between different enzyme sources in the activities of ecto- and cytosolic 5'-nucleotidase isoform, and no gender-specific difference)
Application: medicine (in normal and AMP deaminase-deficient skeletal muscle, there are no significant differences between different enzyme sources in the activities of ecto- and cytosolic 5'-nucleotidase isoform, and no gender-specific difference. A weak inverse correlation is found between AMP deaminase activity and cytosolic enzyme activity)

Henz, S.L.; Ribeiro, C.G.; Rosa, A.; Chiarelli, R.A.; Casali, E.A.; Sarkis, J.J. Kinetic characterization of ATP diphosphohydrolase and 5'-nucleotidase activities in cells cultured from submandibular salivary glands of rats (2006), Cell Biol. Int., 30, 214-220.
Organisms: Rattus norvegicus
Protein: ecto-5-nucleosidase isoform
Substrates and products: 5'-AMP + H2O -> adenosine + phosphate
Metals and ions: Ca2+ (stimulation); Mg2+ (stimulation)
Inhibitors (-): EDTA (3 mM, complete inhibition)
KM: 0.117 mM for 5'-AMP (pH 7.4, 37°C)
Specific activity: 175 µmol/min/mg (pH 7.4, 37°C)
Source tissue: cell culture (from submandibular salivary glands); salivary gland (cell culture from submandibular salivary glands)

Brouwer, C.; Vogels-Mentink, T.M.; Keizer-Garritsen, J.J.; Trijbels, F.J.; Bokkerink, J.P.; Hoogerbrugge, P.M.; van Wering, E.R.; Veerman, A.J.; De Abreu, R.A. Role of 5'-nucleotidase in thiopurine metabolism: enzyme kinetic profile and association with thio-GMP levels in patients with acute lymphoblastic leukemia during 6-mercaptopurine treatment (2005), Clin. Chim. Acta, 361, 95-103.
Organisms: Homo sapiens
Protein: patients with acute lymphoblastic leukemia during 6-mercaptopurine treatment
Substrates and products: 5'-AMP + H2O -> adenosine + phosphate; 5'-GMP + H2O -> guanosine + phosphate; 5'-IMP + H2O -> inosine + phosphate; methylthio-IMP + H2O -> ? + phosphate; thio-GMP + H2o -> 6-thioguanosine + phosphate; thio-IMP + H2O -> 6-thioinosine + phosphate
Inhibitors (-): no product inhibition by 6-thioguanosine; thio-IMP (substrate inhibition)
pH optimum: 7 (substrate thio-IMP); 7.5 (substrates IMP, methylthio-IMP); 8 (substrate thio-GMP); 8.5 (substrates GMP, AMP)
Application: medicine (in patients with acute lymphoblastic leukemia, enzyme activity decreases during 6-mercaptopurine treatment to about 50% of initial activity. After 6 weeks of treatment, there is a significant negative correlation between thio-GMP levels and enzyme activity)

Senger, M.R.; Rico, E.P.; Dias, R.D.; Bogo, M.R.; Bonan, C.D. Ecto-5'-nucleotidase activity in brain membranes of zebrafish (Danio rerio) (2004), Comp. Biochem. Physiol. B, 139, 203-207.
Organisms: Danio rerio
Substrates and products: 5'-CMP + H2O -> cytidine + phosphate (49% of activity with Mg2+-AMP); 5'-GMP + H2O -> guanosine + phosphate (107% of activity with Mg2+-AMP); 5'-UMP + H2O -> uridine + phosphate (97% of activity with Mg2+-AMP); AMP + H2O -> adenosine + phosphate; AMP + H2O -> adenosine + phosphate (AMP in form of MgAMP)
Metals and ions: Ca2+ (up to 3fold activation); Mg2+ (up to 5fold activation); Zn2+ (up to 5fold activation)
Inhibitors (-): alpha,beta-methylene-ADP (0.1 mM, 58% residual activity); levamisole (1 mM, 81% residual activity); not inhibitory: EDTA; tetramisole (1 mM, 95% residual activity)
KM: 0.135 mM for MgAMP (pH 7.2, 37°C)
Specific activity: 0.029 µmol/min/mg (pH 7.2, 37°C)
Localisation: membrane
Source tissue: brain
pH optimum: 7-7.5
Temperature optimum: 37 °C
Names used: ecto-5'-nucleotidase

Itoh, R.; Kimura, K. IMP-GMP 5'-nucleotidase in reptiles: Occurrence and tissue distribution in a crocodile and three species of lizards (2005), Comp. Biochem. Physiol. B, 142B, 107-112.
Organisms: Crocodylus siamensis, Salvator rufescens, Varanus gouldii
Natural substrates and products: high enzyme activity in liver is a feature of constitutive uricotelism, enzyme may participate in the production of uric acid [Varanus gouldii]
Substrates and products: 1-glycerophosphate + H2O -> glycerol + phosphate (1% of the activity with 5-IMP) [Varanus gouldii]; 5'-AMP + H2O -> adenosine + phosphate (17% of the activity with 5-IMP) [Crocodylus siamensis]; 5'-AMP + H2O -> adenosine + phosphate (30% of the activity with 5-IMP) [Salvator rufescens]; 5'-AMP + H2O -> adenosine + phosphate (32% of the activity with 5-IMP) [Varanus gouldii]; 5'-CMP + H2O -> cytidine + phosphate (11% of the activity with 5-IMP) [Varanus gouldii]; 5'-CMP + H2O -> cytidine + phosphate (17% of the activity with 5-IMP) [Salvator rufescens]; 5'-CMP + H2O -> cytidine + phosphate (21% of the activity with 5-IMP) [Crocodylus siamensis]; 5'-dIMP + H2O -> deoxyinosine + phosphate [Crocodylus siamensis]; 5'-dIMP + H2O -> deoxyinosine + phosphate (102% of the activity with 5-IMP) [Crocodylus siamensis]; 5'-dIMP + H2O -> deoxyinosine + phosphate (95% of the activity with 5-IMP) [Salvator rufescens]; 5'-dIMP + H2O -> deoxyinosine + phosphate (99% of the activity with 5-IMP) [Varanus gouldii]; 5'-dTMP + H2O -> deoxythymidine + phosphate (10% of the activity with 5-IMP) [Varanus gouldii]; 5'-dTMP + H2O -> deoxythymidine + phosphate (17.5% of the activity with 5-IMP) [Salvator rufescens]; 5'-dTMP + H2O -> deoxythymidine + phosphate (7.1% of the activity with 5-IMP) [Crocodylus siamensis]; 5'-GMP + H2O -> guanosine + phosphate (104% of the activity with 5-IMP) [Varanus gouldii]; 5'-GMP + H2O -> guanosine + phosphate (89% of the activity with 5-IMP) [Crocodylus siamensis]; 5'-GMP + H2O -> guanosine + phosphate (99% of the activity with 5-IMP) [Salvator rufescens]; 5'-IMP + H2O -> inosine + phosphate [Varanus gouldii, Salvator rufescens]; 5'-IMP + H2O -> inosine + phosphate (8% of the activity with 5-IMP) [Varanus gouldii]; 5'-inosinic acid + H2O -> ? [Crocodylus siamensis]; 5'-UMP + H2O -> uridine + phosphate (33% of the activity with 5-IMP) [Varanus gouldii]; 5'-UMP + H2O -> uridine + phosphate (41% of the activity with 5-IMP) [Crocodylus siamensis]; 5'-UMP + H2O -> uridine + phosphate (56% of the activity with 5-IMP) [Salvator rufescens]; no substrate: 3'-IMP, 1-glycerophosphate [Crocodylus siamensis, Salvator rufescens]
KM: 0.41 mM for 5'-inosinic acid (37°C, pH 7.5) [Salvator rufescens]; 0.58 mM for 5'-inosinic acid (37°C, pH 7.5) [Varanus gouldii]; 0.83 mM for 5'-inosinic acid (37°C, pH 7.5) [Crocodylus siamensis]; 7.1 mM for 5'-AMP (37°C, pH 7.5) [Salvator rufescens]; 7.3 mM for 5'-AMP (37°C, pH 7.5) [Varanus gouldii]; 13.6 mM for 5'-AMP (37°C, pH 7.5) [Crocodylus siamensis]
Source tissue: kidney [Salvator rufescens]; liver [Crocodylus siamensis, Varanus gouldii]; high enzyme activity in decreasing order: kidney, liver, testis, spleen [Salvator rufescens]; high enzyme activity in decreasing order: liver, kidney, spleen [Crocodylus siamensis, Varanus gouldii]

Allegrini, S.; Scaloni, A.; Careddu, M.G.; Cuccu, G.; D'Ambrosio, C.; Pesi, R.; Camici, M.; Ferrara, L.; Tozzi, M.G. Mechanistic studies on bovine cytosolic 5'-nucleotidase II, an enzyme belonging to the HAD superfamily (2004), Eur. J. Biochem., 271, 4881-4891.
Organisms: Bos taurus
Protein: isoform 5'-nucleotidase II
Reaction and mechanism: a 5'-ribonucleotide + H2O = a ribonucleoside + phosphate (conserved motif I is involved in formation and stabilization of the covalent enzyme-phosphate intermediate. T249 and K292 in motif II contribute to stabilize the enzyme-phospho adduct. D351 and D356 in motif III coordinate the magnesium ion required for catalysis)
Substrates and products: 5'-IMP + H2O <=> inosine + phosphate; inosine + phosphate <=> 5'-IMP + H2O
Metals and ions: Mg2+ (required)
KM: 0.1 mM for 5'-IMP (wild-type); 0.1 mM for 5'-IMP (mutant M53N); 0.1 mM for 5'-IMP (mutant S251A); 0.2 mM for 5'-IMP (mutant D356E); 0.2 mM for 5'-IMP (mutant D356N); 0.2 mM for 5'-IMP (mutant T249S); 0.25 mM for Inosine (mutant T249v); 0.3 mM for 5'-IMP (mutant S251T); 0.4 mM for 5'-IMP (mutant T249v); 0.5 mM for Inosine (mutant K292M); 0.8 mM for Inosine (mutant M53I); 0.9 mM for Inosine (mutant D351E); 0.9 mM for Inosine (mutant T249S); 1 mM for Inosine (mutant D356E); 1 mM for 5'-IMP (mutant M53I); 1 mM for Inosine (mutant S251A); 1.1 mM for Inosine (wild-type); 1.1 mM for Inosine (mutant M53N); 1.5 mM for Inosine (mutant S251T); 10.2 mM for Inosine (mutant D356N)
kcat: 0.1 s-1 for Inosine (mutant D351E); 0.1 s-1 for Inosine (mutant K292M); 0.3 s-1 for Inosine (mutant T249v); 0.6 s-1 for Inosine (mutant M53N); 1.4 s-1 for Inosine (mutant D356N); 2.2 s-1 for Inosine (mutant D356E); 3.4 s-1 for Inosine (mutant S251T); 3.7 s-1 for Inosine (mutant M53I); 12.3 s-1 for Inosine (mutant S251A); 19.8 s-1 for Inosine (mutant T249S); 40 s-1 for Inosine (wild-type)
Localisation: cytosol
Variants: D351E (strong decrease in nucleotidase activity, strong reduction in affinity towards Mg2+); D356E (strong decrease in nucleotidase activity, strong reduction in affinity towards Mg2+); D356N (strong increase in Km-value for inosine); K292M (strong decrease in nucleotidase activity); K292R (strong decrease in nucleotidase activity); M53I (lowest nucleotidase vs. phosphotransferase activity ratio of all mutants tested); M53N (strong decrease in catalytic efficiency); S251A (kinetic behaviour almost similar to wild-type); S251T (kinetic behaviour almost similar to wild-type); T249S (kinetic behaviour almost similar to wild-type); T249V (strongly reduced enzyme activity); T56R (mutant devoid of phosphotransferase and nucleotidase activities)
Subunits: x * 60000, SDS-PAGE
Molecular weight: 60000 Da (x * 60000, SDS-PAGE)
Renaturation: inhibition by CuCl2, 5,5-dithiobis-(2-nitro-benzoic acid) is reverted by presence of reducing agent

Morote-Garcia, J.C.; Garcia-Ayllon, M.S.; Campoy, F.J.; Vidal, C.J.; Munoz-Delgado, E. Active and inactive ecto-5'-nucleotidase variants in liver of control and dystrophic Lama2dy mice (2004), Int. J. Biochem. Cell Biol., 36, 422-433.
Organisms: Mus musculus
Protein: isoform ecto-5'-nucleotidase, control and dystrophic Lama2dy animals
Source tissue: liver
Post-translational modification: glycoprotein (PNGase F digestion of liver enzyme decreases its size from 72000 to 63000 Da)
Subunits: x * 72000, SDS-PAGE
Molecular weight: 72000 Da (x * 72000, SDS-PAGE)
Application: medicine (in liver of merosin-deficient dystrophic Lama2dy mice, enzyme level is 77% elevated compared to control. Liver of dystrophic animals contains active and inactive enzyme variants)

Barsotti, C.; Pesi, R.; Giannecchini, M.; Ipata, P.L. Evidence for the involvement of cytosolic 5'-nucleotidase (cN-II) in the synthesis of guanine nucleotides from xanthosine (2005), J. Biol. Chem., 280, 13465-13469.
Organisms: Rattus norvegicus
Natural substrates and products: involved in the synthesis of guanine nucleotides from xanthosine
Substrates and products: 5'-CMP + xanthosine -> XMP + cytidine; 5'-GMP + xanthosine -> XMP + guanosine; 5'-IMP + xanthosine -> XMP + inosine; 5'-UMP + xanthosine -> XMP + uridine; IMP and GMP are the best phosphate donors for phosphotransferase activity, followed by UMP and CMP
Metals and ions: Mg2+ (required)
Activators (+): 2,3-bisphosphoglycerate; ATP
Inhibitors (-): not inhibitory: mycophenolic acid
Localisation: cytosol
Source tissue: brain

Gounaris, K.; Selkirk, M.E.; Sadeghi, S.J. A nucleotidase with unique catalytic properties is secreted by Trichinella spiralis (2004), Mol. Biochem. Parasitol., 136, 257-264.
Organisms: Trichinella spiralis
Protein: Q8MQS9 (enzyme has both Mg2+-dependent diphosphohydrolyse/apyrase and 5-nucleotidase activity)
Substrates and products: 5'-AMP + H2O -> adenosine + phosphate (enzyme is monospecific for AMP among nucleoside 5-monophosphates)
Metals and ions: Mg2+ (stimulation)
Activators (+): dithiothreitol (stimulation); glutathione (stimulation)
Inhibitors (-): Ca2+ (5 mM, inhibition of both hydrolysis of AMP and ADP); Zn2+ (5 mM, inhibition of both hydrolysis of AMP and ADP)
KM: 0.162 mM for 5'-AMP (pH 7.5)
Source tissue: culture fluid
Post-translational modification: sequence contains an N-terminal signal peptide, but lacks a C-terminal signature sequence for addition of a glycosyl phosphatidylinositol anchor
Subunits: x * 67000, SDS-PAGE
Molecular weight: 67000 Da (x * 67000, SDS-PAGE)
Purification: recombinant enzyme

Proudfoot, M. corresponding Author: Dr. Alexander Yakunin, C.H. Best Institute, 112 College St. Room 72, Toronto On M5G 1L6, Canada (2007), Private Communication, 10, 1-1.
Organisms: Saccharomyces cerevisiae
Protein: PHM8 (P40025)
Natural substrates and products: CMP + H2O -> cytidine + phosphate; GMP + H2O -> guanosine + phosphate; UMP + H2O -> uridine + phosphate; XMP + H2O -> xanthosine + phosphate
Substrates and products: p-nitrophenyl phosphate + H2O -> p-nitrophenol + phosphate
Metals and ions: Mg2+; Mn2+
Specific activity: 1.2 µmol/min/mg (substrate UMP, presence of 5 mM Mg2+); 1.3 µmol/min/mg (substrate GMP, presence of 5 mM Mg2+); 4.1 µmol/min/mg (substrate XMP, presence of 5 mM Mg2+); 5.4 µmol/min/mg (substrate CMP, presence of 5 mM Mg2+)
pH optimum: 7
Temperature optimum: 37 °C
Stability: stable

Borowiec, A.; Lechward, K.; Tkacz-Stachowska, K.; Skladanowski, A.C. Adenosine as a metabolic regulator of tissue function: production of adenosine by cytoplasmic 5'-nucleotidases (2006), Acta Biochim. Pol., 53, 269-278.
Organisms: Homo sapiens
Substrates and products: 5'-AMP + H2O -> adenosine + phosphate; 5'-CMP + H2O -> cytidine + phosphate; 5'-dCMP + H2O -> deoxycytidine + phosphate; 5'-dCMP + H2O -> 2'-deoxycytidine + phosphate; 5'-dGMP + H2O -> deoxyguanosine + phosphate; 5'-dIMP + H2O -> deoxyinosine + phosphate; 5'-dTMP + H2O -> deoxythymidine + phosphate; 5'-dUMP + H2O -> deoxyuridine + phosphate; 5'-GMP + H2O -> guanosine + phosphate; 5'-IMP + H2O -> inosine + phosphate; 5'-UMP + H2O -> uridine + phosphate; 5'-XMP + H2O -> xanthosine + phosphate
Metals and ions: Co2+; Mg2+; Mn2+
Activators (+): 2,3-bisphosphoglycerate; ADP; ADP (strongly activated by ADP); ATP; dATP; diadenosine 5',5'''-P1,P4-tetraphosphate; GTP; GTP (activates)
Inhibitors (-): 5'-deoxy-5'-S-isobutylthioadenosine; 5-ethynyldideoxyuridine (selective inhibitor); 6-Thiopurine; N-(4-(4-methoxyphenyl)thiazol-2-yl)acrylamide (selective inhibitor); pentoxifillin
IC50: 0.02 mM for 5-ethynyldideoxyuridine
KM: 1.46 mM for 5'-AMP (partially purified enzyme isolated from heart); 1.9 mM for 5'-AMP (recombinant enzyme from heart)
Localisation: cytoplasm
Source tissue: brain; erythrocyte; heart; kidney; lymphoid cell; pancreas; skeletal muscle; testis; uterus
Names used: 5'-NT; AMP-selective 5'-nucleotidase; cN-I (has a high affinity for both nucleoside and deoxynucleoside monophosphates, the latter, however, are converted with a much lower rate); cN-II; cN-III; cytoplasmic 5'-nucleotidase II (IMP-selective or GMP/IMP-selective); cytoplasmic 5'-nucleotidase III; cytoplasmic 5'-nucleotidase-I (AMP-selective); e5'-NT; ecto-5'-nucleotidase; high-Km 5'-NT; IMP/GMP selective 5'-NT; P5'N-1; PN-I; purine 5'-NT; UMPH-1; uridine monophosphate hydrolase-1

Satriano, J.; Wead, L.; Cardus, A.; Deng, A.; Boss, G.R.; Thomson, S.C.; Blantz, R.C. Regulation of ecto-5'-nucleotidase by NaCl and nitric oxide: potential roles in tubuloglomerular feedback and adaptation (2006), Am. J. Physiol. Renal Physiol., 291, F1078-F1082.
Organisms: Rattus norvegicus
Substrates and products: 5'-AMP + H2O -> adenosine + phosphate
Activators (+): NaCl
Inhibitors (-): nitric oxide
Source tissue: glomerulus
Names used: ecto-5'-NT; ecto-5'-nucleotidase

Boeck, C.R.; Kroth, E.H.; Bronzatto, M.J.; Vendite, D. Effect of the L- or D-aspartate on ecto-5'nucleotidase activity and on cellular viability in cultured neurons: participation of the adenosine A(2A) receptors (2007), Amino Acids, 33, 439-444.
Organisms: Rattus norvegicus
Substrates and products: 5'-AMP + H2O -> adenosine + phosphate
Activators (+): D-Aspartate; L-aspartate
Source tissue: cerebellum; neuron
Names used: ecto-5'nucleotidase

Iqbal, J.; Jirovsky, D.; Lee, S.Y.; Zimmermann, H.; Mueller, C.E. Capillary electrophoresis-based nanoscale assays for monitoring ecto-5'-nucleotidase activity and inhibition in preparations of recombinant enzyme and melanoma cell membranes (2008), Anal. Biochem., 373, 129-140.
Organisms: Homo sapiens, Rattus norvegicus
Substrates and products: 5'-AMP + H2O -> adenosine + phosphate [Homo sapiens]; 5'-AMP + H2O -> adenosine + phosphate (100% activity) [Rattus norvegicus]; 5'-CMP + H2O -> cytidine + phosphate (36% dephosphorylation in relation to AMP) [Rattus norvegicus]; 5'-GMP + H2O -> guanosine + phosphate (57% dephosphorylation in relation to AMP) [Rattus norvegicus]; 5'-UMP + H2O -> uridine + phosphate (51% dephosphorylation in relation to AMP) [Rattus norvegicus]; p-nitrophenyl phosphate + H2O -> p-nitrophenol + phosphate [Homo sapiens, Rattus norvegicus]
Metals and ions: Mg2+ (dependent) [Homo sapiens, Rattus norvegicus]
Inhibitors (-): ADP [Homo sapiens, Rattus norvegicus]; alpha,beta-methylene-ADP [Homo sapiens, Rattus norvegicus]; ATP [Homo sapiens, Rattus norvegicus]
Ki: 0.00051 mM for alpha,beta-methylene-ADP (in 10 mM HEPES (pH 7.4), 2 mM MgCl2, and 1 mM CaCl2) [Homo sapiens]; 0.00087 mM for alpha,beta-methylene-ADP (in 10 mM HEPES (pH 7.4), 2 mM MgCl2, and 1 mM CaCl2) [Rattus norvegicus]; 0.00091 mM for ADP (in 10 mM HEPES (pH 7.4), 2 mM MgCl2, and 1 mM CaCl2) [Rattus norvegicus]; 0.0089 mM for ATP (in 10 mM HEPES (pH 7.4), 2 mM MgCl2, and 1 mM CaCl2) [Rattus norvegicus]
Localisation: membrane [Homo sapiens, Rattus norvegicus]
Source tissue: melanoma cell [Homo sapiens, Rattus norvegicus]
Cloning: catalytically active recombinant soluble glutathione-S transferase/ecto-5'-NT fusion protein is expressed in insect cells using the baculovirus system [Rattus norvegicus]
Purification: agarose-coupled GSH affinity chromatography [Rattus norvegicus]
Names used: CD73 [Homo sapiens, Rattus norvegicus]; ecto-5'-NT [Homo sapiens, Rattus norvegicus]; ecto-5'-nucleotidase [Homo sapiens, Rattus norvegicus]

Babiychuk, E.B.; Draeger, A. Regulation of ecto-5'-nucleotidase activity via Ca2+-dependent, annexin 2-mediated membrane rearrangement? (2006), Biochem. Soc. Trans., 34, 374-376.
Organisms: Rattus norvegicus
Substrates and products: 5'-AMP + H2O -> adenosine + phosphate
Metals and ions: Ca2+ (dependent)
Localisation: membrane
Source tissue: smooth muscle cell
Names used: ecto-5'-nucleotidase

Braganhol, E.; Tamajusuku, A.S.; Bernardi, A.; Wink, M.R.; Battastini, A.M. Ecto-5'-nucleotidase/CD73 inhibition by quercetin in the human U138MG glioma cell line (2007), Biochim. Biophys. Acta, 1770, 1352-1359.
Organisms: Homo sapiens
Substrates and products: 5'-AMP + H2O -> adenosine + phosphate
Inhibitors (-): alpha,beta-methylene adenosine-5'-diphosphate; not inhibited by levamisole; quercetin
IC50: 0.0453 mM for quercetin (pH 7.4, 37°C)
Source tissue: U-138MG cell
Names used: ecto-5'-NT/CD73; ecto-5'-nucleotidase/CD73

Levesque, S.A.; Lavoie, E.G.; Lecka, J.; Bigonnesse, F.; Sevigny, J. Specificity of the ecto-ATPase inhibitor ARL 67156 on human and mouse ectonucleotidases (2007), Br. J. Pharmacol., 152, 141-150.
Organisms: Homo sapiens
Protein: NT5E (Q53Z63)
Substrates and products: 5'-AMP + H2O -> adenosine + phosphate
Inhibitors (-): 6-N,N-diethyl-D-beta-gamma-dibromomethylene adenosine triphosphate (originally named FPL 67156 or ARL 67156, 28% inhibition at 0.1 mM); ADP (40% inhibition at 0.1 mM); alpha,beta-methylene-ADP (highly effective competitive inhibitor); ATP (70% inhibition at 0.1 mM)
Names used: ecto-5'-nucleotidase; ectonucleotidase

Nedeljkovic, N.; Bjelobaba, I.; Subasic, S.; Lavrnja, I.; Pekovic, S.; Stojkov, D.; Vjestica, A.; Rakic, L.; Stojiljkovic, M. Up-regulation of ectonucleotidase activity after cortical stab injury in rats (2006), Cell Biol. Int., 30, 541-546.
Organisms: Rattus norvegicus
Substrates and products: 5'-AMP + H2O -> adenosine + phosphate
Localisation: membrane
Source tissue: cerebral cortex
Names used: ectonucleotidase

Zernecke, A.; Bidzhekov, K.; Ozueyaman, B.; Fraemohs, L.; Liehn, E.A.; Luescher-Firzlaff, J.M.; Luescher, B.; Schrader, J.; Weber, C. CD73/ecto-5'-nucleotidase protects against vascular inflammation and neointima formation (2006), Circulation, 113, 2120-2127.
Organisms: Mus musculus
Substrates and products: 5'-AMP + H2O -> adenosine + phosphate
Source tissue: arterial smooth muscle cell
Names used: CD73/ecto-5'-nucleotidase

Bernardi, A.; Bavaresco, L.; Wink, M.R.; Jacques-Silva, M.C.; Delgado-Canedo, A.; Lenz, G.; Battastini, A.M. Indomethacin stimulates activity and expression of ecto-5'-nucleotidase/CD73 in glioma cell lines (2007), Eur. J. Pharmacol., 569, 8-15.
Organisms: Homo sapiens, Rattus norvegicus
Substrates and products: 5'-AMP + H2O -> adenosine + phosphate [Homo sapiens, Rattus norvegicus]
Activators (+): indomethacin (0.1 mM, causes 52% increase of activity in vivo after 48 h) [Rattus norvegicus]; indomethacin (0.1 mM, causes 62% increase of activity in vivo after 48 h) [Homo sapiens]
Source tissue: C6 glioma cell [Rattus norvegicus]; glioma cell line [Homo sapiens, Rattus norvegicus]; U-138MG cell [Homo sapiens]
Names used: ecto-5'-nucleotidase/CD73 [Homo sapiens, Rattus norvegicus]

Morote-Garcia, J.C.; Sanchez Del Campo, L.F.; Campoy, F.J.; Vidal, C.J.; Munoz-Delgado, E. The increased ecto-5'-nucleotidase activity in muscle, heart and liver of laminin alpha2-deficient mice is not caused by an elevation in the mRNA content (2006), Int. J. Biochem. Cell Biol., 38, 1092-1101.
Organisms: Mus musculus
Substrates and products: 5'-AMP + H2O -> adenosine + phosphate
Source tissue: heart; kidney; liver; lung; skeletal muscle
Subunits: dimer (2 * 66000, eNT from lung, SDS-PAGE); dimer (2 * 72000, eNT from skeletal muscle, kidney, heart and liver, SDS-PAGE)
Molecular weight: 66000 Da (2 * 66000, eNT from lung, SDS-PAGE); 72000 Da (2 * 72000, eNT from skeletal muscle, kidney, heart and liver, SDS-PAGE); 132000 Da (eNT from lung, SDS-PAGE); 144000 Da (eNT from skeletal muscle, kidney, heart and liver, SDS-PAGE)
Purification: Con A-agarose chromatography and AMP-agarose chromatography
Names used: CD73; ecto-5'-nucleotidase; eNT

Kittel, A.; Sperlagh, B.; Pelletier, J.; Sevigny, J.; Kirley, T.L. Transient changes in the localization and activity of ecto-nucleotidases in rat hippocampus following lipopolysaccharide treatment (2007), Int. J. Dev. Neurosci., 25, 275-282.
Organisms: Rattus norvegicus
Inhibitors (-): alphabeta-methylene ADP (0.05 mM)
Source tissue: hippocampus
Names used: ecto-nucleotidase

Wallden, K.; Stenmark, P.; Nyman, T.; Flodin, S.; Graeslund, S.; Loppnau, P.; Bianchi, V.; Nordlund, P. Crystal structure of human cytosolic 5'-nucleotidase II: insights into allosteric regulation and substrate recognition (2007), J. Biol. Chem., 282, 17828-17836.
Organisms: Homo sapiens
Localisation: cytosol
Subunits: tetramer (x-ray crystallography)
Molecular weight: 57000 Da (SDS-PAGE)
Crystal structure: sitting drop vapour diffusion method with 1.8 M of MgSO4 and 0.1 M of Tris, pH 8.5
Cloning: expressed in Escherichia coli Rosetta2(DE) cells
Purification: Ni2+-charged His-Trap HP column chromatography and HiLoad 16/60 Superdex 200 gel filtration
Names used: 5'-nucleotidase II; cN-II; high Km 5'-nucleotidase; IMP-GMP specific nucleotidase; purine 5'-nucleotidase

Volmer, J.B.; Thompson, L.F.; Blackburn, M.R. Ecto-5'-nucleotidase (CD73)-mediated adenosine production is tissue protective in a model of bleomycin-induced lung injury (2006), J. Immunol., 176, 4449-4458.
Organisms: Mus musculus
Substrates and products: 5'-AMP + H2O -> adenosine + phosphate
Activators (+): bleomycin (3.5 units/kg causes an increase of activity in vivo)
Source tissue: lung
Names used: CD73; ecto-5'-nucleotidase

Pedrazza, E.L.; Senger, M.R.; Rico, E.P.; Zimmermann, F.F.; Pedrazza, L.; de Freitas Sarkis, J.J.; Bonan, C.D. Fluoxetine and nortriptyline affect NTPDase and 5'-nucleotidase activities in rat blood serum (2007), Life Sci., 81, 1205-1210.
Organisms: Rattus norvegicus
Substrates and products: 5'-AMP + H2O -> adenosine + phosphate
Inhibitors (-): fluoxetine (chronic treatment with 10mg/kg fluoxetine causes a 42% inhibition of AMP hydrolysis); in vitro and short-term in vivo treatment with fluoxetine and nortriptyline causes no change in activity; nortriptyline (chronic treatment with 10mg/kg nortriptyline causes a 30% inhibition of AMP hydrolysis)
Source tissue: serum
Names used: ecto-5'-nucleotidase

Andrade, C.M.; Roesch, G.C.; Wink, M.R.; Guimaraes, E.L.; Souza, L.F.; Jardim, F.R.; Guaragna, R.M.; Bernard, E.A.; Margis, R.; Borojevic, R.; Battastini, A.M.; Guma, F.C. Activity and expression of ecto-5'-nucleotidase/CD73 are increased during phenotype conversion of a hepatic stellate cell line (2008), Life Sci., 82, 21-29.
Organisms: Mus musculus
Substrates and products: 5'-AMP + H2O -> adenosine + phosphate
Inhibitors (-): alpha,beta-methylene adenosine diphosphate (0.1 mM)
Source tissue: GRX cell; hepatic stellate cell
Names used: ecto-5'-nucleotidase/CD73

Sadej, R.; Spychala, J.; Skladanowski, A.C. Expression of ecto-5'-nucleotidase (eN, CD73) in cell lines from various stages of human melanoma (2006), Melanoma Res., 16, 213-222.
Organisms: Homo sapiens
Substrates and products: 5'-AMP + H2O -> adenosine + phosphate
Inhibitors (-): concanavalin A (strong inhibition at 0.02 mg/ml); tenascin C (strong inhibition)
Localisation: membrane
Source tissue: HS-294T cell; melanocyte; RPMI-7951 cell; SK-MEL-2 cell; WM-35 cell; WM-9 cell
Names used: CD73; ecto-5-nucleotidase; eN

Tamajusuku, A.S.; Carrillo-Sepulveda, M.A.; Braganhol, E.; Wink, M.R.; Sarkis, J.J.; Barreto-Chaves, M.L.; Battastini, A.M. Activity and expression of ecto-5-nucleotidase/CD73 are increased by thyroid hormones in vascular smooth muscle cells (2006), Mol. Cell. Biochem., 289, 65-72.
Organisms: Rattus norvegicus
Substrates and products: 5'-AMP + H2O -> adenosine + phosphate
Activators (+): triiodothyronine (treatment with 50 nM significantly increases ecto-5'-NT/CD73 mRNA expression in vivo)
Source tissue: vascular smooth muscle cell
Names used: ecto-5'-NT/CD73; ecto-5'-nucleotidase/CD73

Miron, V.R.; Bauermann, L.; Morsch, A.L.; Zanin, R.F.; Correa, M.; da Silva, A.C.; Mazzanti, C.; Morsch, V.M.; Lunkes, G.I.; Schetinger, M.R. Enhanced NTPDase and 5'-nucleotidase activities in diabetes mellitus and iron-overload model (2007), Mol. Cell. Biochem., 298, 101-107.
Organisms: Rattus norvegicus
Substrates and products: 5'-AMP + H2O -> adenosine + phosphate
Activators (+): ferric nitrate (activation between 0.001 mM and 1 mM)
Source tissue: blood platelet

Rico, E.P.; Rosemberg, D.B.; Senger, M.R.; Arizi, M.d.e.B.; Dias, R.D.; Souto, A.A.; Bogo, M.R.; Bonan, C.D. Ethanol and acetaldehyde alter NTPDase and 5'-nucleotidase from zebrafish brain membranes (2008), Neurochem. Int., 52, 290-296.
Organisms: Danio rerio
Substrates and products: 5'-AMP + H2O -> adenosine + phosphate
Inhibitors (-): ethanol (23% and 28% inhibition at 0.5% and 1% (v/v) ethanol, respectively); ethanol causes no changes on 5'-nucleotidase activity in vivo
Localisation: membrane
Source tissue: brain

Spanevello, R.M.; Mazzanti, C.M.; Kaizer, R.; Zanin, R.; Cargnelutti, D.; Hannel, L.; Correa, M.; Mazzanti, A.; Festugatto, R.; Graca, D.; Schetinger, M.R.; Morsch, V.M. Apyrase and 5'-nucleotidase activities in synaptosomes from the cerebral cortex of rats experimentally demyelinated with ethidium bromide and treated with interferon-beta (2006), Neurochem. Res., 31, 455-462.
Organisms: Rattus norvegicus
Substrates and products: 5'-AMP + H2O -> adenosine + phosphate
Activators (+): interferon-beta
Source tissue: cerebral cortex

Delwing, D.; Delwing, D.; Goncalves, M.C.; Sarkis, J.J.; Wyse, A.T. NTPDase and 5'-nucleotidase activities of synaptosomes from hippocampus of rats subjected to hyperargininemia (2007), Neurochem. Res., 32, 1209-1216.
Organisms: Rattus norvegicus
Substrates and products: 5'-AMP + H2O -> adenosine + phosphate
Inhibitors (-): L-arginine (21% inhibition at 0.1 mM)
Source tissue: hippocampus

Rico, E.P.; Rosemberg, D.B.; Senger, M.R.; Arizi, M.d.e.B.; Bernardi, G.F.; Dias, R.D.; Bogo, M.R.; Bonan, C.D. Methanol alters ecto-nucleotidases and acetylcholinesterase in zebrafish brain (2006), Neurotoxicol. Teratol., 28, 489-496.
Organisms: Danio rerio
Substrates and products: 5'-AMP + H2O -> adenosine + phosphate
Inhibitors (-): methanol does not cause any significant alteration on ecto-5'-nucleotidase activity
Source tissue: brain
Names used: ecto-5'-nucleotidase

Jordheim, L.P.; Cros, E.; Galmarini, C.M.; Dumontet, C.; Bretonnet, A.; Krimm, I.; Lancelin, J.; Gagnieu, M. F-ara-AMP is a substrate of cytoplasmic 5'-nucleotidase II (cN-II): HPLC and NMR studies of enzymatic dephosphorylation (2006), Nucleosides Nucleotides Nucleic Acids, 25, 289-297.
Organisms: Homo sapiens
Substrates and products: 5'-AMP + H2O -> adenosine + phosphate; 9-beta-D-arabinosyl-2-fluoroadenine monophosphate + H2O -> 9-beta-D-arabinosyl-2-fluoroadenine + phosphate
KM: 10 mM for 9-beta-D-arabinosyl-2-fluoroadenine monophosphate (pH 8.3, 25°C)
Localisation: cytoplasm
Names used: cN-II; cytoplasmic 5'-nucleotidase II

Zhou, X.; Zhi, X.; Zhou, P.; Chen, S.; Zhao, F.; Shao, Z.; Ou, Z.; Yin, L. Effects of ecto-5'-nucleotidase on human breast cancer cell growth in vitro and in vivo (2007), Oncol. Rep., 17, 1341-1346.
Organisms: Homo sapiens
Substrates and products: 5'-AMP + H2O -> adenosine + phosphate
Inhibitors (-): alpha,beta-methylene adenosine 5'-diphosphate (specific inhibitor)
Source tissue: breast cancer cell; MDA-MB-231 cell
Names used: CD73; ecto-5'-nucleotidase

Senger, M.R.; Rico, E.P.; de Bem Arizi, M.; Frazzon, A.P.; Dias, R.D.; Bogo, M.R.; Bonan, C.D. Exposure to Hg2+ and Pb2+ changes NTPDase and ecto-5'-nucleotidase activities in central nervous system of zebrafish (Danio rerio) (2006), Toxicology, 226, 229-237.
Organisms: Danio rerio
Substrates and products: 5'-AMP + H2O -> adenosine + phosphate
Inhibitors (-): HgCl2 (63% inhibition at 1 mM, decreases AMP hydrolysis in a non-competitive manner); not inhibited by lead acetate
Localisation: membrane
Source tissue: brain
Names used: ecto-5'-nucleotidase

Dhananjaya, B.L.; Nataraju, A.; Rajesh, R.; Raghavendra Gowda, C.D.; Sharath, B.K.; Vishwanath, B.S.; DSouza, C.J. Anticoagulant effect of Naja naja venom 5'-nucleotidase: demonstration through the use of novel specific inhibitor, vanillic acid (2006), Toxicon, 48, 411-421.
Organisms: Naja naja
Substrates and products: 5'-AMP + H2O -> adenosine + phosphate
Inhibitors (-): concanavalin A (complete inhibition at 0.006 mM); vanillic acid (competitive inhibitor, complete inhibition at 0.6 mM)
IC50: 0.0024 mM for concanavalin A (in 50 mM Tris-HCl buffer, pH 7.4, 10 mM MgCl2, 50 mM NaCl, 10 mM KCl, at 37°C); 0.18 mM for vanillic acid (in 50 mM Tris-HCl buffer, pH 7.4, 10 mM MgCl2, 50 mM NaCl, 10 mM KCl, at 37°C)
Source tissue: venom

Borges, F.P.; Gottardi, B.; Stuepp, C.; Larre, A.B.; Tasca, T.; De Carli, G.A.; Bonan, C.D. Characterization of an ecto-5'-nucleotidase (EC 3.1.3.5) activity in intact trophozoites of Trichomonas gallinae (2007), Vet. Parasitol., 143, 106-111.
Organisms: Trichomonas gallinae, Trichomonas gallinae TG7
Substrates and products: 5'-AMP + H2O -> adenosine + phosphate (100% activity) [Trichomonas gallinae, Trichomonas gallinae TG7]; 5'-CMP + H2O -> cytidine + phosphate (87% activity compared to 5'-AMP) [Trichomonas gallinae, Trichomonas gallinae TG7]; 5'-GMP + H2O -> guanosine + phosphate (68% activity compared to 5'-AMP) [Trichomonas gallinae, Trichomonas gallinae TG7]; 5'-UMP + H2O -> uridine + phosphate (60% activity compared to 5'-AMP) [Trichomonas gallinae, Trichomonas gallinae TG7]; diphosphate + H2O -> 2 phosphate (5.8% activity compared to 5'-AMP) [Trichomonas gallinae, Trichomonas gallinae TG7]
Metals and ions: Mg2+ (activates) [Trichomonas gallinae]
Inhibitors (-): Ammonium molybdate (almost complete inhibition at 1.0 mM) [Trichomonas gallinae]; insensitive to levamisole, tetramisole and adenosine 5'-[alpha-beta-methylene]diphosphate [Trichomonas gallinae]
KM: 0.466 mM for AMP (in 50 mM Tris buffer (pH 7.2) and 3.0 mM MgCl2, at 37°C) [Trichomonas gallinae]
Source tissue: trophozoite [Trichomonas gallinae]
Names used: ecto-5'-nucleotidase [Trichomonas gallinae]